Caption: The role of GMPPB in the glycosylation pathway. (A) GMPPB catalyzes GDP‐mannose synthesis. (B) GDP‐mannose acts as a sugar donor and participates in multiple glycosylation pathways, including N‐glycosylation, O‐mannosylation, C‐mannosylation, and glycosylphosphatidylinositol‐anchor formation. The enzymes catalyzing some of the early reactions are indicated in bold. Dol‐P‐Man: dolichol‐phospho‐mannose; Fru‐6‐P: fructose‐6‐phosphate; GDP‐Man: GDP‐mannose; GMPPB: GDP‐mannose pyrophosphorylase B; Man: mannose; Man‐6‐P: mannose‐6‐phosphate; PMI: mannose‐phosphate isomerase; PMM: phospho‐mannomutase 2
Paper: GMPPB‐CDG Results in Lysosomal Dysfunction and Acid Alpha‐Glucosidase Deficiency. Carla Damiano, et al. J Inherit Metab Dis. 2026 Jan 19;49(1). PMC12815487, F1
Pathway figure: GMPPB in the glycosylation pathway
